Pathway figure: The mevalonate (MVA) pathway and those steps engineered in the current study for novel sesquiterpene production in yeast
Paper: Metabolic Engineering of Sesquiterpene Metabolism in Yeast. Shunji Takahashi, et al. Biotechnol Bioeng. ;97(1):170-181. PMC2859293, F1

Caption: The mevalonate (MVA) pathway and those steps engineered in the current study for novel sesquiterpene production in yeast. The MVA pathway is localized to the cytoplasm in eukaryotic cells and supports the biosynthesis of numerous terpene macromolecules. In Saccharomyces cerevisiae, ergosterol is the dominant terpene derived from FPP, a highly regulated 15-carbon intermediate in the MVA pathway (). Various combinations of mutations in genes coding for a phosphatase (DPP1) and squalene synthase (ERG9), along with selection for aerobic uptake of exogenous ergosterol (sue) and engineering of a soluble, unregulated form of 3-hydroxy-3-methylglutaryl CoA reductase (HMGR) should yield yeast strains capable of accumulating excess levels of FPP. The potential to divert the excess FPP to novel sesquiterpene hydrocarbon biosynthesis was assessed by introducing key branch point enzymes (terpene synthases), and the potential to further modify these hydrocarbon skeletons was determined by co-transformation with a gene encoding for a cytochrome P450 hydroxylating enzyme (terpene hydroxylase).
